Pathway figure: Interplay between Fanconi anemia and homologous recombination pathways in genome integrity
Paper: Interplay between Fanconi anemia and homologous recombination pathways in genome integrity. Johanna Michl, et al. EMBO J. 2016 May 2;35(9):909-923. PMC4865030, F1
Automatic matches of the figure's words to Homo sapiens gene names (unchecked): RAD51, EXO1, BLM, BRCA1, DNA2, WRN, ATR, FAAP24, TOPBP1, PALB2, BRIP1, RAD51C, BRCA2, BRCD1, FANCI, FAAP20, UBE2T, FAN1, SLX4, GEN1

Caption: (A) The Fanconi anemia (FA) pathway of ICL repair. Upon fork stalling at ICL sites, BRCA1 acts to dismantle the replisome (not shown) and RAD51 binds to the single‐stranded DNA to protect the fork. Subsequent FANCM–FAAP24–MHF1/2 complex binding activates ATR signalling and promotes recruitment of the FA core complex. The core complex in turn ubiquitinates the FANCI–FANCD2 heterodimer, which acts via SLX4 as a platform to recruit multiple nucleases (ERCC1‐XPF, SLX1 and MUS81‐EME). Nucleolytic incisions unhook the ICL and facilitate translesion synthesis‐dependent lesion bypass, mediated by REV1 or Polζ polymerases. The thus‐generated DSB is repaired by HR. (B) The HR pathway of DSB repair. DNA ends at a break site are resected to generate single‐stranded DNA tails. Resection is initiated by the MRN complex, stimulated though CtIP interaction and further extended though the activities of EXO1, BLM, WRN and DNA2. The resulting single‐stranded DNA is a substrate for RAD51 monomer loading in BRCA2‐ and RAD51 paralog‐dependent manner. The nucleoprotein filament thus generated invades a homologous double‐stranded DNA and, following second‐end capture, a double Holliday junction structure is generated. Branch migration facilitates cleavage of Holliday junctions by GEN1 or SLX4‐MUS81‐EME1‐SLX1 resolvases, or their dissolution dependent on the BLM–TOPIIIα–RMI1 complex. Crossover or non‐crossover molecules are the final products of the DNA repair reaction. Blue, FA proteins; red, HR proteins annotated as FA complementation groups; grey, other proteins associated with each pathway.
